(3Z)-phycoerythrobilin (cpd39960) in ModelSEED biochemistry

formula C33H36N4O6, charge -2; SMILES C=CC1=C(C)C(Cc2[nH]c(/C=C3N=C(/C=C4\NC(=O)C(C)\C4=C\C)C(C)=C\3CCC(=O)[O-])c(CCC(=O)[O-])c2C)NC1=O; InChIKey CNEWLWMGPFUJPG-SEJZCTRTSA-L

Synonyms: (3Z)-8,12-bis(2-carboxylatoethyl)-18-ethenyl-3-ethylidene-2,7,13,17-tetramethyl-2,3,15,16-tetrahydrobiline-1,19(21H,24H)-dione

ChEBI 57438

Consumed in:
- (3Z)-phycoerythrobilin + oxidized 2[4Fe-4S]-[ferredoxin] <=> 2 H+ + 15,16-Dihydrobiliverdin + reduced 2[4Fe-4S]-[ferredoxin] (rxn49452)
- (3Z)-phycoerythrobilin + 2 oxidized 2[4Fe-4S]-[ferredoxin] <=> 4 H+ + Biliverdin + 2 reduced 2[4Fe-4S]-[ferredoxin] (rxn49679)